Drug: Filociclovir (USAN/INN)
KEGG drug D10632

## Properties
Formula: C11H13N5O3
Exact mass: 263.1018
Mol weight: 263.25

## Efficacy
Antiviral, DNA polymerase inhibitor

## Targets
HCMV DNA polymerase

## Pathways of the targets
Viral replication (ko03240)

## Classification
Antimicrobials > Antivirals > Genome replication inhibitor > Herpesvirus DNA polymerase inhibitor

## Comment
Acyclovir type
Prevention and treatment of cytomegalovirus infections

## Cross-references
CAS: 632325-71-4
PubChem: 254741593
